Relations of Homo sapiens PHOSPHO1 in Comparative Toxicogenomics Database, through Pathway Commons

PHOSPHO1 is affected by BKM120 [PMID 36139627]; N-Nitrosopyrrolidine [PMID 32234424]; S-(1,2-dichlorovinyl)-L-cysteine [PMID 35811015]; all-trans-retinoic acid [PMID 33167477]; alpha phellandrene [PMID 25075043]; benzo[a]pyrene [PMID 22228805, 22316170, 26001963, 27901495]; butanal [PMID 26079696]; diazinon [PMID 22964155]; ebselen [PMID 17227223]; folic acid [PMID 21867686]; lansoprazole [PMID 17227223]; lipopolysaccharide [PMID 35811015]; ozone [PMID 35430440]; sodium arsenite [PMID 28589171]; sotorasib [PMID 36139627]; sunitinib [PMID 31533062]; trametinib [PMID 36139627]; trichostatin A [PMID 28542535].